PARP Inhibitors: A New Horizon for Patients with Prostate Cancer
PARP Inhibitors: A New Horizon for Patients with Prostate Cancer. Belén Congregado, et al. Biomedicines. 2022 Jun;10(6):1416. PMC9220343, F2

PARPi antitumor activity based on Synthetic Lethality. I: Normal cell. Excision repair base (ERB) and homologous recombination (HR) are functional: repair DNA maintaining cell viability. II, III: Through BRCA mutation or PARPi, one of the repair pathway’s is inhibited. Once the other pathway is functional, the cell maintains its viability. IV: Both DNA repair pathways are inhibited; therefore, errors in the DNA are not repaired, resulting in cell death.
